Sphingolipid metabolism pathway in Gaucher disease
Drug repositioning for enzyme modulator based on human metabolite-likeness. Yoon Hyeok Lee, et al. BMC Bioinformatics. 2017;18(Suppl 7):226. PMC5471945, Fig. 4

Sphingolipid metabolism pathway in Gaucher disease. Gaucher disease is caused by a deficiency in the glucocerebrosidase enzyme. Miglustat inhibits the ceramide glucosyltransferase enzyme to reduce the glucocerebroside which accumulates in Gaucher disease. Glc, glucose; Gal, galactose

Candidate Homo sapiens genes, from OCR of the figure and alias matching: GAL
